MNXR101480: Methyltetrahydrofolate:corrinoid/iron-sulfur protein methyltransferase (MeTr)

Reaction: (6S)-5,6,7,8-tetrahydrofolate (MNXM1103936) + Methylcorrinoid iron sulfur protein (MNXM148349) = (6S)-5-methyl-5,6,7,8-tetrahydrofolate (MNXM1363963) + Corrinoid Iron sulfur protein (MNXM148165)
Not balanced or not checked.
Compounds:
- (6S)-5,6,7,8-tetrahydrofolate (MNXM1103936; chebi:57453), C19H21N7O6, charge -2, SMILES NC1=NC2=C(N[C@@H](CNC3=CC=C(C(=O)N[C@@H](CCC(=O)[O-])C(=O)[O-])C=C3)CN2)C(=O)N1
- Methylcorrinoid iron sulfur protein (MNXM148349; biggM:mecfsp)
- (6S)-5-methyl-5,6,7,8-tetrahydrofolate (MNXM1363963; chebi:18608), C20H23N7O6, charge -2, SMILES CN1C2=C(N=C(N)NC2=O)NC[C@@H]1CNC1=CC=C(C(=O)N[C@@H](CCC(=O)[O-])C(=O)[O-])C=C1
- Corrinoid Iron sulfur protein (MNXM148165; biggM:cfesp)

The same reaction in each source database:
- BiGG METR (Methyltetrahydrofolate:corrinoid/iron-sulfur protein methyltransferase (MeTr)): 5,6,7,8-Tetrahydrofolate + Methylcorrinoid iron sulfur protein = 5-Methyltetrahydrofolate + Corrinoid Iron sulfur protein
